# SrlR - Enterobacteriales

Organism: Enterobacteriales
Source: RegPrecise 3
Regulator type: Transcription factor
Regulation mode: repressor
Genomes: Salmonella typhimurium LT2 (7 genes); Klebsiella pneumoniae subsp. pneumoniae MGH 78578 (4 genes); Citrobacter koseri ATCC BAA-895 (7 genes); Serratia proteamaculans 568 (7 genes); Escherichia coli str. K-12 substr. MG1655 (7 genes)
Most common sites: AACTTTCA-(13)-ATCTTTCA, ATCTTTCA-(13)-TTCTTTTA, ATATTTCA-(13)-ATCTTTCA, ATCTTTCA-(13)-ATCTTTCA

Regulated gene orthologs, most conserved first:
- srlA (PTS system, glucitol/sorbitol-specific IIC component (EC 2.7.1.69)): 5 of 5 genomes (STM2832, KPN_03037, CKO_04056, Spro_3569, b2702)
- srlE (PTS system, glucitol/sorbitol-specific IIB component and second of two IIC components (EC 2.7.1.69)): 5 of 5 genomes (STM2833, KPN_03038, CKO_04057, Spro_3570, b2703)
- srlB (PTS system, glucitol/sorbitol-specific IIA component (EC 2.7.1.69)): 5 of 5 genomes (STM2834, KPN_03039, CKO_04058, Spro_3571, b2704)
- srlD (Sorbitol-6-phosphate 2-dehydrogenase (EC 1.1.1.140)): 5 of 5 genomes (STM2835, KPN_03040, CKO_04059, Spro_3572, b2705)
- srlM (Glucitol operon activator protein): 4 of 5 genomes (STM2836, CKO_04060, Spro_3573, b2706)
- srlR (transcriptional repressor for glucitol operon (DeoR family)): 4 of 5 genomes (STM2837, CKO_04061, Spro_3574, b2707)
- gutQ (putative sugar phosphate isomerase): 4 of 5 genomes (STM2838.S, CKO_04062, Spro_3575, b2708)

Biological process: Sorbitol utilization
Effector: Sorbitol-6-phosphate
Regulator family: DeoR
